KANSL2 (Homo sapiens): relations recorded in Comparative Toxicogenomics Database
This database curates links between chemicals and genes. Its gene-to-gene pairs are inferred by rule, often only because both genes are linked to the same chemical, so the cited papers may not show a direct effect.

KANSL2 has its expression controlled by INS [PMID 28628672].
KANSL2 is affected by (-)-epigallocatechin 3-gallate [PMID 22079256]; 3-isobutyl-1-methyl-7H-xanthine [PMID 28628672]; Arsenic [PMID 25304211]; FR900359 [PMID 37730182]; N(alpha)-methyl-L-tryptophan [PMID 31054353]; Selenium [PMID 19244175]; Zinc deficiency [PMID 22171008]; acrolein [PMID 32699268]; aflatoxin B1 [PMID 27153756]; alpha-pinene [PMID 32699268]; bisphenol F [PMID 28628672]; cisplatin [PMID 27392435]; crocidolite asbestos [PMID 25351596]; cyclosporin A [PMID 20106945]; dexamethasone [PMID 28628672]; dicrotophos [PMID 28302478]; doxorubicin [PMID 29803840]; formaldehyde [PMID 20655997]; indometacin [PMID 28628672]; methyl methanesulfonate [PMID 23649840]; ozone [PMID 32699268, 35430440]; paracetamol [PMID 21420995]; potassium chromate [PMID 22079256]; silicon dioxide [PMID 25351596]; valproic acid [PMID 23179753, 25979313, 27188386].
KANSL2 is affected by volatile organic compound [PMID 32699268].